Cell Signaling Pathways That Promote Radioresistance of Cancer Cells
Cell Signaling Pathways That Promote Radioresistance of Cancer Cells. Michel M. Ouellette, et al. Diagnostics (Basel). 2022 Mar;12(3):656. PMC8947583, F5

Overview of the NF-κB signaling pathway. NF-κB is inhibited by IκB in the cytoplasm. Upon activation by upstream signals (e.g., Tumor Necrosis Factor (TNF)-α, Interleukin (IL)-1, Chemo, IR), IκK (IκB kinase) phosphorylates IκB, resulting in its proteasomal degradation by the Skp_Cullin_F-box (SCF)βTRCP–ubiquitin ligase complex. Consequently, this frees NF-κB, allowing it to be translocated into the nucleus to activate gene transcriptions that promote proliferation and survival.

Candidate Homo sapiens genes, from OCR of the figure and alias matching: IL1B, TNF, CHUK, IKBKB, IKBKG, NFKB1, ABO
